MNXR97861: Enoyl-[acyl-carrier-protein] reductase (NADH) (n-C18:1)

Reaction: NADH (MNXM10) + Trans-3-cis-11-vacceoyl-[acyl-carrier protein] (MNXM5958) = Cis-octadec-11-enoyl-[acyl-carrier protein] (n-C18:1) (MNXM89950) + NAD(+) (MNXM8)
Not balanced or not checked.
EC numbers: 1.3.1.9 (enoyl-[acyl-carrier-protein] reductase (NADH))

The same reaction in each source database:
- BiGG EAR181x (Enoyl-[acyl-carrier-protein] reductase (NADH) (n-C18:1)): Nicotinamide adenine dinucleotide + Cis-octadec-11-enoyl-[acyl-carrier protein] (n-C18:1) = H+ + Nicotinamide adenine dinucleotide - reduced + Trans-3-cis-11-vacceoyl-[acyl-carrier protein]
- BiGG EAR181x_1 (Enoyl-[acyl-carrier-protein] reductase (NADH) ((11Z)-n-C18:1)): Nicotinamide adenine dinucleotide + Cis-octadec-11-enoyl-[acyl-carrier protein] (n-C18:1) = H+ + Nicotinamide adenine dinucleotide - reduced + Trans-3-cis-11-vacceoyl-[acyl-carrier protein]
